2-amino-5-nitrophenol
Homo sapiens, Comparative Toxicogenomics Database, MeSH C087594

2-amino-5-nitrophenol results in increased expression of mRNA:
- MMP9 (PMID 22952646)

2-amino-5-nitrophenol results in increased expression of protein:
- MMP9 (PMID 22952646)
